EC 6.3.2.8: UDP-N-acetylmuramate--L-alanine ligase (part 1 of 2)

Reaction catalysed:
- UDP-N-acetyl-alpha-D-muramate + L-alanine + ATP = UDP-N-acetyl-alpha-D-muramoyl-L-alanine + ADP + phosphate + H(+)
Other names: alanine-adding enzyme; L-Ala ligase; L-alanine-adding enzyme; MurC synthetase; UDP-acetylmuramyl-L-alanine synthetase; UDP-MurNAc:L-alanine ligase; UDPMurNAc-L-alanine synthetase; UDP-N-acetylmuramoylalanine synthetase; UDP-N-acetylmuramoyl-L-alanine synthetase; UDP-N-acetylmuramyl:L-alanine ligase; uridine 5'-diphosphate-N-acetylmuramyl-L-alanine synthetase; uridine diphosphate N-acetylmuramate:L-alanine ligase; uridine-diphosphate-N-acetylmuramate:L-alanine ligase; uridine diphospho-N-acetylmuramoylalanine synthetase
Comments:
- Involved in the synthesis of a cell-wall peptide.
Class: Ligases (EC 6.-.-.-) > Forming carbon-nitrogen bonds (EC 6.3.-.-) > Acid--amino-acid ligases (peptide synthases) (EC 6.3.2.-)
Rhea reactions: UDP-N-acetyl-alpha-D-muramate + L-alanine + ATP = UDP-N-acetyl-alpha-D-muramoyl-L-alanine + ADP + phosphate + H(+) (RHEA:23372)
Cofactors recorded on its proteins: Mg(2+) (4), Mn(2+) (4)
Pathways recorded on its proteins:
- Cell wall biogenesis; peptidoglycan biosynthesis (679)

Swiss-Prot proteins (679 in 679 organisms):
- Acaryochloris marina (strain MBIC 11017): murC (B0CCD6)
- Acetivibrio thermocellus (strain ATCC 27405 / DSM 1237 / JCM 9322 / NBRC 103400 / NCIMB 10682 / NRRL B-4536 / VPI 7372) (Clostridium thermocellum): murC (A3DIP6)
- Acidiphilium cryptum (strain JF-5): murC (A5FUL1)
- Acidithiobacillus ferrooxidans (strain ATCC 23270 / DSM 14882 / CIP 104768 / NCIMB 8455) (Ferrobacillus ferrooxidans (strain ATCC 23270)): murC (B7J3V1)
- Acidithiobacillus ferrooxidans (strain ATCC 53993 / BNL-5-31) (Leptospirillum ferrooxidans (ATCC 53993)): murC (B5ELC2)
- Acidobacterium capsulatum (strain ATCC 51196 / DSM 11244 / BCRC 80197 / JCM 7670 / NBRC 15755 / NCIMB 13165 / 161): murC (C1F455)
- Acidothermus cellulolyticus (strain ATCC 43068 / DSM 8971 / 11B): murC (A0LTM4)
- Acidovorax ebreus (strain TPSY) (Diaphorobacter sp. (strain TPSY)): murC (B9MFR1)
- Acidovorax sp. (strain JS42): murC (A1WC05)
- Acinetobacter baumannii (strain AB0057): murC (B7ICE4)
- Acinetobacter baumannii (strain AB307-0294): murC (B7GV74)
- Acinetobacter baumannii (strain ACICU): murC (B2I1J4)
- Acinetobacter baumannii (strain ATCC 17978 / DSM 105126 / CIP 53.77 / LMG 1025 / NCDC KC755 / 5377): murC (A3M9Y0)
- Acinetobacter baumannii (strain AYE): murC (B0V9F6)
- Acinetobacter baumannii (strain SDF): murC (B0VNZ8)
- Acinetobacter baylyi (strain ATCC 33305 / BD413 / ADP1): murC (Q6F704)
- Actinobacillus pleuropneumoniae serotype 3 (strain JL03): murC (B0BRH8)
- Actinobacillus pleuropneumoniae serotype 5b (strain L20): murC (A3MY91)
- Actinobacillus pleuropneumoniae serotype 7 (strain AP76): murC (B3GZK9)
- Actinobacillus succinogenes (strain ATCC 55618 / DSM 22257 / CCUG 43843 / 130Z): murC (A6VQN2)
- Aeromonas hydrophila subsp. hydrophila (strain ATCC 7966 / DSM 30187 / BCRC 13018 / CCUG 14551 / JCM 1027 / KCTC 2358 / NCIMB 9240 / NCTC 8049): murC (A0KPX1)
- Aeromonas salmonicida (strain A449): murC (A4SI57)
- Agathobacter rectalis (strain ATCC 33656 / DSM 3377 / JCM 17463 / KCTC 5835 / VPI 0990) (Eubacterium rectale): murC (C4ZBV1)
- Agrobacterium fabrum (strain C58 / ATCC 33970) (Agrobacterium tumefaciens (strain C58)): murC (Q8UDM9)
- Albidiferax ferrireducens (strain ATCC BAA-621 / DSM 15236 / T118) (Rhodoferax ferrireducens): murC (Q21SX0)
- Alcanivorax borkumensis (strain ATCC 700651 / DSM 11573 / NCIMB 13689 / SK2): murC (Q0VS01)
- Aliivibrio fischeri (strain ATCC 700601 / ES114) (Vibrio fischeri): murC (Q5E2Q1)
- Aliivibrio fischeri (strain MJ11) (Vibrio fischeri): murC (B5FB34)
- Aliivibrio salmonicida (strain LFI1238) (Vibrio salmonicida (strain LFI1238)): murC (B6ELH4)
- Alkalilimnicola ehrlichii (strain ATCC BAA-1101 / DSM 17681 / MLHE-1): murC (Q0A6K3)
- Alkaliphilus metalliredigens (strain QYMF): murC (A6TJM2)
- Alkaliphilus oremlandii (strain OhILAs) (Clostridium oremlandii (strain OhILAs)): murC (A8MK48)
- Anaeromyxobacter dehalogenans (strain 2CP-C): murC (Q2IG30)
- Anaeromyxobacter dehalogenans (strain ATCC BAA-258 / DSM 21875 / 2CP-1): murC (B8J8E9)
- Anaeromyxobacter sp. (strain Fw109-5): murC (A7HH68)
- Anaeromyxobacter sp. (strain K): murC (B4UES2)
- Anoxybacillus flavithermus (strain DSM 21510 / WK1): murC (B7GK78)
- Aquifex aeolicus (strain VF5): murC (O67373)
- Aromatoleum aromaticum (strain DSM 19018 / LMG 30748 / EbN1) (Azoarcus sp. (strain EbN1)): murC (Q5P6Z7)
- Arthrobacter sp. (strain FB24): murC (A0JV95)
- Azoarcus olearius: murC (A1K3U7)
- Azorhizobium caulinodans (strain ATCC 43989 / DSM 5975 / JCM 20966 / LMG 6465 / NBRC 14845 / NCIMB 13405 / ORS 571): murC (A8HZ95)
- Azotobacter vinelandii (strain DJ / ATCC BAA-1303): murC (C1DQA0)
- Bacillus anthracis: murC (Q81KQ2)
- Bacillus anthracis (strain A0248): murC (C3PBF0)
- Bacillus anthracis (strain CDC 684 / NRRL 3495): murC (C3L9Z3)
- Bacillus cereus (strain 03BB102): murC (C1EV43)
- Bacillus cereus (strain AH187): murC (B7HSM3)
- Bacillus cereus (strain AH820): murC (B7JS63)
- Bacillus cereus (strain ATCC 10987 / NRS 248): murC (P61675)
- Bacillus cereus (strain ATCC 14579 / DSM 31 / CCUG 7414 / JCM 2152 / NBRC 15305 / NCIMB 9373 / NCTC 2599 / NRRL B-3711): murC (Q816X6)
- Bacillus cereus (strain B4264): murC (B7H746)
- Bacillus cereus (strain G9842): murC (B7IKV4)
- Bacillus cereus (strain Q1): murC (B9J189)
- Bacillus cereus (strain ZK / E33L): murC (Q633A2)
- Bacillus cytotoxicus (strain DSM 22905 / CIP 110041 / 391-98 / NVH 391-98): murC (A7GTV6)
- Bacillus licheniformis (strain ATCC 14580 / DSM 13 / JCM 2505 / CCUG 7422 / NBRC 12200 / NCIMB 9375 / NCTC 10341 / NRRL NRS-1264 / Gibson 46): murC (Q65G22)
- Bacillus mycoides (strain KBAB4) (Bacillus weihenstephanensis): murC (A9VKJ7)
- Bacillus pumilus (strain SAFR-032): murC (A8FGB7)
- Bacillus subtilis (strain 168): murC (P40778)
- Bacillus thuringiensis (strain Al Hakam): murC (A0RJS6)
- Bacillus thuringiensis subsp. konkukian (strain 97-27): murC (Q6HCJ2)
- Bacillus velezensis (strain DSM 23117 / BGSC 10A6 / LMG 26770 / FZB42) (Bacillus amyloliquefaciens subsp. plantarum): murC (A7Z7S3)
- Bartonella bacilliformis (strain ATCC 35685 / KC583 / Herrer 020/F12,63): murC (A1UTC4)
- Bartonella henselae (strain ATCC 49882 / DSM 28221 / CCUG 30454 / Houston 1) (Rochalimaea henselae): murC (Q6G2Q6)
- Bartonella quintana (strain Toulouse) (Rochalimaea quintana): murC (Q6G125)
- Bartonella tribocorum (strain DSM 28219 / CCUG 45778 / CIP 105476 / IBS 506): murC (A9IWA4)
- Baumannia cicadellinicola subsp. Homalodisca coagulata: murC (Q1LSW6)
- Bdellovibrio bacteriovorus (strain ATCC 15356 / DSM 50701 / NCIMB 9529 / HD100): murC (P61676)
- Beijerinckia indica subsp. indica (strain ATCC 9039 / DSM 1715 / NCIMB 8712): murC (B2IGG1)
- Bifidobacterium adolescentis (strain ATCC 15703 / DSM 20083 / NCTC 11814 / E194a): murC (A1A2E8)
- Bifidobacterium longum (strain DJO10A): murC (B3DQN2)
- Bifidobacterium longum (strain NCC 2705): murC (Q8G4Q4)
- Bifidobacterium longum subsp. infantis (strain ATCC 15697 / DSM 20088 / JCM 1222 / NCTC 11817 / S12): murC (B7GQ79)
- Blochmanniella floridana: murC (Q7VQI7)
- Blochmanniella pennsylvanica (strain BPEN): murC (Q493Q0)
- Bordetella avium (strain 197N): murC (Q2KVG1)
- Bordetella bronchiseptica (strain ATCC BAA-588 / NCTC 13252 / RB50) (Alcaligenes bronchisepticus): murC (Q7WFS3)
- Bordetella parapertussis (strain 12822 / ATCC BAA-587 / NCTC 13253): murC (Q7W4B5)
- Bordetella pertussis (strain Tohama I / ATCC BAA-589 / NCTC 13251): murC (Q7VUQ4)
- Bordetella petrii (strain ATCC BAA-461 / DSM 12804 / CCUG 43448 / CIP 107267 / Se-1111R): murC (A9I4V6)
- Borrelia garinii subsp. bavariensis (strain ATCC BAA-2496 / DSM 23469 / PBi) (Borreliella bavariensis): murC (Q65ZV7)
- Borreliella afzelii (strain PKo) (Borrelia afzelii): murC (Q0SM34)
- Borreliella burgdorferi (strain ATCC 35210 / DSM 4680 / CIP 102532 / B31) (Borrelia burgdorferi): murC (O51757)
- Brachyspira hyodysenteriae (strain ATCC 49526 / WA1): murC (C0QXF2)
- Bradyrhizobium diazoefficiens (strain JCM 10833 / BCRC 13528 / IAM 13628 / NBRC 14792 / USDA 110): murC (Q89FU8)
- Bradyrhizobium sp. (strain BTAi1 / ATCC BAA-1182): murC (A5EPK1)
- Bradyrhizobium sp. (strain ORS 278): murC (A4YZK2)
- Brevibacillus brevis (strain 47 / JCM 6285 / NBRC 100599): murC (C0ZAJ4)
- Brucella abortus (strain 2308): murC (Q2YLY6)
- Brucella abortus (strain S19): murC (B2S6Q3)
- Brucella abortus biovar 1 (strain 9-941): murC (Q57C79)
- Brucella anthropi (strain ATCC 49188 / DSM 6882 / CCUG 24695 / JCM 21032 / LMG 3331 / NBRC 15819 / NCTC 12168 / Alc 37) (Ochrobactrum anthropi): murC (A6WZQ7)
- Brucella canis (strain ATCC 23365 / NCTC 10854 / RM-666): murC (A9M689)
- Brucella melitensis biotype 1 (strain ATCC 23456 / CCUG 17765 / NCTC 10094 / 16M): murC (P65468)
- Brucella melitensis biotype 2 (strain ATCC 23457): murC (C0RE69)
- Brucella ovis (strain ATCC 25840 / 63/290 / NCTC 10512): murC (A5VRH6)
- Brucella suis (strain ATCC 23445 / NCTC 10510): murC (B0CHL9)
- Brucella suis biovar 1 (strain 1330): murC (P65469)
- Buchnera aphidicola subsp. Acyrthosiphon pisum (strain 5A): murC (B8D913)
- Buchnera aphidicola subsp. Acyrthosiphon pisum (strain APS) (Acyrthosiphon pisum symbiotic bacterium): murC (P57310)
- Buchnera aphidicola subsp. Acyrthosiphon pisum (strain Tuc7): murC (B8D7B8)
- Buchnera aphidicola subsp. Baizongia pistaciae (strain Bp): murC (P59418)
- Buchnera aphidicola subsp. Schizaphis graminum (strain Sg): murC (O51926)
- Burkholderia ambifaria (strain ATCC BAA-244 / DSM 16087 / CCUG 44356 / LMG 19182 / AMMD) (Burkholderia cepacia (strain AMMD)): murC (Q0BIK0)
- Burkholderia ambifaria (strain MC40-6): murC (B1YSS5)
- Burkholderia cenocepacia (strain ATCC BAA-245 / DSM 16553 / LMG 16656 / NCTC 13227 / J2315 / CF5610) (Burkholderia cepacia (strain J2315)): murC (B4E6J1)
- Burkholderia cenocepacia (strain HI2424): murC (A0K487)
- Burkholderia lata (strain ATCC 17760 / DSM 23089 / LMG 22485 / NCIMB 9086 / R18194 / 383): murC (Q39JW9)
- Burkholderia mallei (strain ATCC 23344): murC (Q62GS8)
- Burkholderia mallei (strain NCTC 10229): murC (A2S5U4)
- Burkholderia mallei (strain NCTC 10247): murC (A3MR64)
- Burkholderia mallei (strain SAVP1): murC (A1V0R7)
- Burkholderia multivorans (strain ATCC 17616 / 249): murC (A9AI95)
- Burkholderia orbicola (strain AU 1054): murC (Q1BZG2)
- Burkholderia orbicola (strain MC0-3): murC (B1JV79)
- Burkholderia pseudomallei (strain 1106a): murC (A3NZL4)
- Burkholderia pseudomallei (strain 1710b): murC (Q3JND9)
- Burkholderia pseudomallei (strain 668): murC (A3NDW3)
- Burkholderia pseudomallei (strain K96243): murC (Q63QJ8)
- Burkholderia thailandensis (strain ATCC 700388 / DSM 13276 / CCUG 48851 / CIP 106301 / E264): murC (Q2SZI2)
- Burkholderia vietnamiensis (strain G4 / LMG 22486) (Burkholderia cepacia (strain R1808)): murC (A4JB95)
- Caldanaerobacter subterraneus subsp. tengcongensis (strain DSM 15242 / JCM 11007 / NBRC 100824 / MB4) (Thermoanaerobacter tengcongensis): murC (Q8R749)
- Caldicellulosiruptor bescii (strain ATCC BAA-1888 / DSM 6725 / KCTC 15123 / Z-1320) (Anaerocellum thermophilum): murC (B9MND8)
- Caldicellulosiruptor saccharolyticus (strain ATCC 43494 / DSM 8903 / Tp8T 6331): murC (A4XGE5)
- Campylobacter curvus (strain 525.92): murC (A7GX33)
- Campylobacter jejuni (strain RM1221): murC (Q5HU47)
- Campylobacter jejuni subsp. doylei (strain ATCC BAA-1458 / RM4099 / 269.97): murC (A7H2V3)
- Campylobacter jejuni subsp. jejuni serotype O:2 (strain ATCC 700819 / NCTC 11168): murC (Q9PNN7)
- Campylobacter jejuni subsp. jejuni serotype O:23/36 (strain 81-176): murC (A1W043)
- Campylobacter jejuni subsp. jejuni serotype O:6 (strain 81116 / NCTC 11828): murC (A8FMA8)
- Carboxydothermus hydrogenoformans (strain ATCC BAA-161 / DSM 6008 / Z-2901): murC (Q3AAE7)
- Caulobacter sp. (strain K31): murC (B0T827)
- Caulobacter vibrioides (strain ATCC 19089 / CIP 103742 / CB 15) (Caulobacter crescentus): murC (Q9A5A6)
- Caulobacter vibrioides (strain NA1000 / CB15N) (Caulobacter crescentus): murC (B8H086)
- Cereibacter sphaeroides (strain ATCC 17023 / DSM 158 / JCM 6121 / CCUG 31486 / LMG 2827 / NBRC 12203 / NCIMB 8253 / ATH 2.4.1.) (Rhodobacter sphaeroides): murC (Q3J4M1)
- Cereibacter sphaeroides (strain ATCC 17025 / ATH 2.4.3) (Rhodobacter sphaeroides): murC (A4WQD6)
- Cereibacter sphaeroides (strain ATCC 17029 / ATH 2.4.9) (Rhodobacter sphaeroides): murC (A3PHS9)
- Cereibacter sphaeroides (strain KD131 / KCTC 12085) (Rhodobacter sphaeroides): murC (B9KNK0)
- Chelativorans sp. (strain BNC1): murC (Q11GS6)
- Chlamydia caviae (strain ATCC VR-813 / DSM 19441 / 03DC25 / GPIC) (Chlamydophila caviae): murC/ddlA (Q821S4)
- Chlamydia muridarum (strain MoPn / Nigg): murC/ddl (Q9PLG1)
- Chlamydia pneumoniae (Chlamydophila pneumoniae): murC/ddl (Q9Z701)
- Chlamydia trachomatis serovar D (strain ATCC VR-885 / DSM 19411 / UW-3/Cx): murC/ddl (O84767)
- Chlorobaculum parvum (strain DSM 263 / NCIMB 8327) (Chlorobium vibrioforme subsp. thiosulfatophilum): murC (B3QLW3)
- Chlorobaculum tepidum (strain ATCC 49652 / DSM 12025 / NBRC 103806 / TLS) (Chlorobium tepidum): murC (Q8KGD5)
- Chlorobium chlorochromatii (strain CaD3): murC (Q3ANV2)
- Chlorobium limicola (strain DSM 245 / NBRC 103803 / 6330): murC (B3EIK7)
- Chlorobium luteolum (strain DSM 273 / BCRC 81028 / 2530) (Pelodictyon luteolum): murC (Q3B130)
- Chlorobium phaeobacteroides (strain BS1): murC (B3EQB7)
- Chlorobium phaeobacteroides (strain DSM 266 / SMG 266 / 2430): murC (A1BJX7)
- Chlorobium phaeovibrioides (strain DSM 265 / 1930) (Prosthecochloris vibrioformis (strain DSM 265)): murC (A4SH01)
- Chloroflexus aggregans (strain MD-66 / DSM 9485): murC (B8G5Y3)
- Chloroflexus aurantiacus (strain ATCC 29366 / DSM 635 / J-10-fl): murC (A9WG70)
- Christiangramia forsetii (strain DSM 17595 / CGMCC 1.15422 / KT0803) (Gramella forsetii): murC (A0M526)
- Chromobacterium violaceum (strain ATCC 12472 / DSM 30191 / JCM 1249 / CCUG 213 / NBRC 12614 / NCIMB 9131 / NCTC 9757 / MK): murC (Q7NQ00)
- Chromohalobacter israelensis (strain ATCC BAA-138 / DSM 3043 / CIP 106854 / NCIMB 13768 / 1H11) (Chromohalobacter salexigens): murC (Q1QVG8)
- Citrifermentans bemidjiense (strain ATCC BAA-1014 / DSM 16622 / JCM 12645 / Bem) (Geobacter bemidjiensis): murC (B5EBQ2)
- Citrobacter koseri (strain ATCC BAA-895 / CDC 4225-83 / SGSC4696): murC (A8ALK5)
- Clavibacter michiganensis subsp. michiganensis (strain NCPPB 382): murC (A5CS50)
- Clavibacter sepedonicus (Clavibacter michiganensis subsp. sepedonicus): murC (B0RIJ4)
- Clostridioides difficile (strain 630) (Peptoclostridium difficile): murC (Q181B7)
- Clostridium acetobutylicum (strain ATCC 824 / DSM 792 / JCM 1419 / IAM 19013 / LMG 5710 / NBRC 13948 / NRRL B-527 / VKM B-1787 / 2291 / W): murC (Q97E89)
- Clostridium beijerinckii (strain ATCC 51743 / NCIMB 8052) (Clostridium acetobutylicum): murC (A6LPI8)
- Clostridium botulinum (strain 657 / Type Ba4): murC (C3KWA4)
- Clostridium botulinum (strain ATCC 19397 / Type A): murC (A7FPH5)
- Clostridium botulinum (strain Alaska E43 / Type E3): murC (B2UXS3)
- Clostridium botulinum (strain Eklund 17B / Type B): murC (B2TI04)
- Clostridium botulinum (strain Hall / ATCC 3502 / NCTC 13319 / Type A): murC (A5I7S3)
- Clostridium botulinum (strain Kyoto / Type A2): murC (C1FNF4)
- Clostridium botulinum (strain Langeland / NCTC 10281 / Type F): murC (A7GJE2)
- Clostridium botulinum (strain Loch Maree / Type A3): murC (B1KTF0)
- Clostridium botulinum (strain Okra / Type B1): murC (B1IH05)
- Clostridium kluyveri (strain ATCC 8527 / DSM 555 / NBRC 12016 / NCIMB 10680 / K1): murC (A5N4I2)
- Clostridium kluyveri (strain NBRC 12016): murC (B9DY44)
- Clostridium novyi (strain NT): murC (A0PXK5)
- Clostridium perfringens (strain 13 / Type A): murC (Q8XHJ0)
- Clostridium perfringens (strain ATCC 13124 / DSM 756 / JCM 1290 / NCIMB 6125 / NCTC 8237 / Type A): murC (Q0TMG0)
- Clostridium perfringens (strain SM101 / Type A): murC (Q0SQ58)
- Clostridium tetani (strain Massachusetts / E88): murC (Q899J1)
- Colwellia psychrerythraea (strain 34H / ATCC BAA-681) (Vibrio psychroerythus): murC (Q47VR0)
- Corynebacterium aurimucosum (strain ATCC 700975 / DSM 44827 / CIP 107346 / CN-1) (Corynebacterium nigricans): murC (C3PHF5)
- Corynebacterium diphtheriae (strain ATCC 700971 / NCTC 13129 / Biotype gravis): murC (P61677)
- Corynebacterium efficiens (strain DSM 44549 / YS-314 / AJ 12310 / JCM 11189 / NBRC 100395): murC (Q8FNU1)
- Corynebacterium glutamicum (strain ATCC 13032 / DSM 20300 / JCM 1318 / BCRC 11384 / CCUG 27702 / LMG 3730 / NBRC 12168 / NCIMB 10025 / NRRL B-2784 / 534): murC (P94335)
- Corynebacterium glutamicum (strain R): murC (A4QFM2)
- Corynebacterium jeikeium (strain K411): murC (Q4JW94)
- Corynebacterium urealyticum (strain ATCC 43042 / DSM 7109): murC (B1VHC3)
- Coxiella burnetii (strain CbuG_Q212) (Coxiella burnetii (strain Q212)): murC (B6J2Q2)
- Coxiella burnetii (strain CbuK_Q154) (Coxiella burnetii (strain Q154)): murC (B6J5K2)
- Coxiella burnetii (strain Dugway 5J108-111): murC (A9KER2)
- Coxiella burnetii (strain RSA 331 / Henzerling II): murC (A9NA45)
- Coxiella burnetii (strain RSA 493 / Nine Mile phase I): murC (Q83F17)
- Crocosphaera subtropica (strain ATCC 51142 / BH68) (Cyanothece sp. (strain ATCC 51142)): murC (B1WQL2)
- Cronobacter sakazakii (strain ATCC BAA-894) (Enterobacter sakazakii): murC (A7MIF0)
- Cupriavidus metallidurans (strain ATCC 43123 / DSM 2839 / NBRC 102507 / CH34) (Ralstonia metallidurans): murC (Q1LIM7)
- Cupriavidus necator (strain ATCC 17699 / DSM 428 / KCTC 22496 / NCIMB 10442 / H16 / Stanier 337) (Ralstonia eutropha): murC (Q0K6M5)
- Cupriavidus pinatubonensis (strain JMP 134 / LMG 1197) (Cupriavidus necator (strain JMP 134)): murC (Q46WZ5)
- Cupriavidus taiwanensis (strain DSM 17343 / BCRC 17206 / CCUG 44338 / CIP 107171 / LMG 19424 / R1) (Ralstonia taiwanensis (strain LMG 19424)): murC (B3R6V8)
- Cutibacterium acnes (strain DSM 16379 / KPA171202) (Propionibacterium acnes): murC (Q6A9Q1)
- Cyanothece sp. (strain PCC 7425 / ATCC 29141): murC (B8HWY0)
- Cytophaga hutchinsonii (strain ATCC 33406 / DSM 1761 / CIP 103989 / NBRC 15051 / NCIMB 9469 / D465): murC (Q11RH6)
- Dechloromonas aromatica (strain RCB): murC (Q47AA5)
- Deinococcus geothermalis (strain DSM 11300 / CIP 105573 / AG-3a): murC (Q1IXV8)
- Deinococcus radiodurans (strain ATCC 13939 / DSM 20539 / JCM 16871 / CCUG 27074 / LMG 4051 / NBRC 15346 / NCIMB 9279 / VKM B-1422 / R1): murC (Q9RWN9)
- Delftia acidovorans (strain DSM 14801 / SPH-1): murC (A9BUK7)
- Desulfatibacillum aliphaticivorans: murC (B8FBR7)
- Desulfitobacterium hafniense (strain Y51): murC (Q24ZG1)
- Desulforamulus reducens (strain ATCC BAA-1160 / DSM 100696 / MI-1) (Desulfotomaculum reducens): murC (A4J2B2)
- Desulforapulum autotrophicum (strain ATCC 43914 / DSM 3382 / VKM B-1955 / HRM2) (Desulfobacterium autotrophicum): murC (C0Q8P4)
- Desulfosudis oleivorans (strain DSM 6200 / JCM 39069 / Hxd3) (Desulfococcus oleovorans): murC (A8ZXW2)
- Desulfotalea psychrophila (strain LSv54 / DSM 12343): murC (Q6AJ54)
- Desulfovibrio desulfuricans (strain ATCC 27774 / DSM 6949 / MB): murC (B8IZU2)
- Dichelobacter nodosus (strain VCS1703A): murC (A5EY22)
- Dictyoglomus thermophilum (strain ATCC 35947 / DSM 3960 / H-6-12): murC (B5YEL2)
- Dictyoglomus turgidum (strain DSM 6724 / Z-1310): murC (B8E324)
- Dinoroseobacter shibae (strain DSM 16493 / NCIMB 14021 / DFL 12): murC (A8LS63)
- Ectopseudomonas mendocina (strain ymp) (Pseudomonas mendocina): murC (A4XQS5)
- Endomicrobium trichonymphae: murC (B1GYM8)
- Enterobacter sp. (strain 638): murC (A4W6J4)
- Enterococcus faecalis (strain ATCC 700802 / V583): murC (Q833N6)
- Erythrobacter litoralis (strain HTCC2594): murC (Q2NCY9)
- Escherichia coli (strain 55989 / EAEC): murC (B7LFW1)
- Escherichia coli (strain ATCC 8739 / DSM 1576 / NBRC 3972 / NCIMB 8545 / WDCM 00012 / Crooks): murC (B1IR87)
- Escherichia coli (strain K12 / DH10B): murC (B1XC68)
- Escherichia coli (strain K12 / MC4100 / BW2952): murC (C4ZRI6)
- Escherichia coli (strain K12): murC (P17952)
- Escherichia coli (strain SE11): murC (B6HZ68)
- Escherichia coli (strain SMS-3-5 / SECEC): murC (B1LG28)
- Escherichia coli (strain UTI89 / UPEC): murC (Q1RGA4)
- Escherichia coli O127:H6 (strain E2348/69 / EPEC): murC (B7UIE1)
- Escherichia coli O139:H28 (strain E24377A / ETEC): murC (A7ZHI2)
- Escherichia coli O157:H7: murC (P65471)
- Escherichia coli O157:H7 (strain EC4115 / EHEC): murC (B5YZC7)
- Escherichia coli O17:K52:H18 (strain UMN026 / ExPEC): murC (B7N7W4)
- Escherichia coli O1:K1 / APEC: murC (A1A7D6)
- Escherichia coli O45:K1 (strain S88 / ExPEC): murC (B7MAL4)
- Escherichia coli O6:H1 (strain CFT073 / ATCC 700928 / UPEC): murC (P65470)
- Escherichia coli O6:K15:H31 (strain 536 / UPEC): murC (Q0TLP8)
- Escherichia coli O7:K1 (strain IAI39 / ExPEC): murC (B7NHJ7)
- Escherichia coli O8 (strain IAI1): murC (B7M134)
- Escherichia coli O81 (strain ED1a): murC (B7MNV0)
- Escherichia coli O9:H4 (strain HS): murC (A7ZW43)
- Escherichia fergusonii (strain ATCC 35469 / DSM 13698 / CCUG 18766 / IAM 14443 / JCM 21226 / LMG 7866 / NBRC 102419 / NCTC 12128 / CDC 0568-73): murC (B7LWF7)
- Exiguobacterium artemiae (strain DSM 17290 / CCUG 55495 / CIP 109462 / JCM 13490 / 255-15) (Exiguobacterium sibiricum): murC (B1YKE8)
- Exiguobacterium sp. (strain ATCC BAA-1283 / AT1b): murC (C4L4P1)
- Flavobacterium johnsoniae (strain ATCC 17061 / DSM 2064 / JCM 8514 / BCRC 14874 / CCUG 350202 / NBRC 14942 / NCIMB 11054 / UW101) (Cytophaga johnsonae): murC (A5FIY4)
- Flavobacterium psychrophilum (strain ATCC 49511 / DSM 21280 / CIP 103535 / JIP02/86): murC (A6H194)
- Francisella philomiragia subsp. philomiragia (strain ATCC 25017 / CCUG 19701 / FSC 153 / O#319-036): murC (B0TW67)
- Francisella tularensis subsp. holarctica (strain FTNF002-00 / FTA): murC (A7N9L2)
- Francisella tularensis subsp. holarctica (strain LVS): murC (Q2A5N4)
- Francisella tularensis subsp. mediasiatica (strain FSC147): murC (B2SE51)
- Francisella tularensis subsp. novicida (strain ATCC 15482 / CCUG 33449 / U112): murC (A0Q425)
- Francisella tularensis subsp. tularensis (strain FSC 198): murC (Q14JK2)
- Francisella tularensis subsp. tularensis (strain SCHU S4 / Schu 4): murC (Q5NI50)
- Francisella tularensis subsp. tularensis (strain WY96-3418): murC (A4J011)
- Frankia alni (strain DSM 45986 / CECT 9034 / ACN14a): murC (Q0RNN9)
- Frankia casuarinae (strain DSM 45818 / CECT 9043 / HFP020203 / CcI3): murC (Q2JD48)
- Fusobacterium nucleatum subsp. nucleatum (strain ATCC 25586 / DSM 15643 / BCRC 10681 / CIP 101130 / JCM 8532 / KCTC 2640 / LMG 13131 / VPI 4355): murC (Q8RDQ2)
- Geobacillus kaustophilus (strain HTA426): murC (Q5KW36)
- Geobacillus sp. (strain WCH70): murC (C5D6B2)
- Geobacillus thermodenitrificans (strain NG80-2): murC (A4IRW1)
- Geobacter metallireducens (strain ATCC 53774 / DSM 7210 / GS-15): murC (Q39YL8)
- Geobacter sp. (strain M21): murC (C6DZK7)
- Geobacter sulfurreducens (strain ATCC 51573 / DSM 12127 / PCA): murC (P61679)
- Geotalea daltonii (strain DSM 22248 / JCM 15807 / FRC-32) (Geobacter daltonii): murC (B9M173)
- Geotalea uraniireducens (strain Rf4) (Geobacter uraniireducens): murC (A5G8J9)
- Gillisella ampelina (strain ATCC BAA-846 / DSM 112012 / S4) (Agrobacterium vitis): murC (B9JY53)
- Glaesserella parasuis serovar 5 (strain SH0165) (Haemophilus parasuis): murC (B8F3B7)
- Gloeobacter violaceus (strain ATCC 29082 / PCC 7421): murC (Q7NI67)
- Gloeothece citriformis (strain PCC 7424) (Cyanothece sp. (strain PCC 7424)): murC (B7KHE9)
- Gluconacetobacter diazotrophicus (strain ATCC 49037 / DSM 5601 / CCUG 37298 / CIP 103539 / LMG 7603 / PAl5): murC (A9H0J3)
- Gluconobacter oxydans (strain 621H) (Gluconobacter suboxydans): murC (Q5FUJ4)
- Granulibacter bethesdensis (strain ATCC BAA-1260 / CGDNIH1): murC (Q0BV26)
- Haemophilus ducreyi (strain 35000HP / ATCC 700724): murC (Q7VMY1)
- Haemophilus influenzae (strain 86-028NP): murC (Q4QLF7)
- Haemophilus influenzae (strain ATCC 51907 / DSM 11121 / KW20 / Rd): murC (P45066)
- Haemophilus influenzae (strain PittEE): murC (A5UCW7)
- Haemophilus influenzae (strain PittGG): murC (A5UIR3)
- Hahella chejuensis (strain KCTC 2396): murC (Q2S9Z3)
- Halalkalibacterium halodurans (strain ATCC BAA-125 / DSM 18197 / FERM 7344 / JCM 9153 / C-125) (Bacillus halodurans): murC (Q9K7W1)
- Halorhodospira halophila (strain DSM 244 / SL1) (Ectothiorhodospira halophila (strain DSM 244 / SL1)): murC (A1WYU2)
- Hamiltonella defensa subsp. Acyrthosiphon pisum (strain 5AT): murC (C4K735)
- Helicobacter pylori (strain ATCC 700392 / 26695) (Campylobacter pylori): murC (O25340)
- Helicobacter pylori (strain HPAG1): murC (Q1CTP9)
- Helicobacter pylori (strain J99 / ATCC 700824) (Campylobacter pylori J99): murC (Q9ZLL2)
- Helicobacter pylori (strain P12): murC (B6JLL1)
- Helicobacter pylori (strain Shi470): murC (B2UTK2)
- Herminiimonas arsenicoxydans: murC (A4G8T7)
- Histophilus somni (strain 129Pt) (Haemophilus somnus): murC (Q0I1D2)
- Histophilus somni (strain 2336) (Haemophilus somnus): murC (B0US68)
- Hydrogenobaculum sp. (strain Y04AAS1): murC (B4U813)
- Hydrogenovibrio crunogenus (strain DSM 25203 / XCL-2) (Thiomicrospira crunogena): murC (Q31I43)
- Hyphomonas neptunium (strain ATCC 15444): murC (Q0BXU4)
- Idiomarina loihiensis (strain ATCC BAA-735 / DSM 15497 / L2-TR): murC (Q5R0M0)
- Jannaschia sp. (strain CCS1): murC (Q28NN6)
- Janthinobacterium sp. (strain Marseille) (Minibacterium massiliensis): murC (A6T2F7)
- Kineococcus radiotolerans (strain ATCC BAA-149 / DSM 14245 / SRS30216): murC (A6WCX3)
- Klebsiella pneumoniae subsp. pneumoniae (strain ATCC 700721 / MGH 78578): murC (A6T4N4)
- Klebsiella variicola (strain 342) (Klebsiella pneumoniae): murC (B5Y1U6)
- Koribacter versatilis (strain Ellin345): murC (Q1IKH1)
- Lachnoclostridium phytofermentans (strain ATCC 700394 / DSM 18823 / ISDg) (Clostridium phytofermentans): murC (A9KQI8)
- Lachnospira eligens (strain ATCC 27750 / DSM 3376 / VPI C15-48 / C15-B4) (Eubacterium eligens): murC (C4Z4L9)
- Lacticaseibacillus casei (strain BL23) (Lactobacillus casei): murC (B3WF58)
- Lacticaseibacillus paracasei (strain ATCC 334 / BCRC 17002 / CCUG 31169 / CIP 107868 / KCTC 3260 / NRRL B-441) (Lactobacillus paracasei): murC (Q037Y8)
- Lactiplantibacillus plantarum (strain ATCC BAA-793 / NCIMB 8826 / WCFS1) (Lactobacillus plantarum): murC (Q88WZ5)
- Lactobacillus acidophilus (strain ATCC 700396 / NCK56 / N2 / NCFM): murC (Q5FIS8)
- Lactobacillus delbrueckii subsp. bulgaricus (strain ATCC 11842 / DSM 20081 / BCRC 10696 / JCM 1002 / NBRC 13953 / NCIMB 11778 / NCTC 12712 / WDCM 00102 / Lb 14): murC (Q1G9A0)
- Lactobacillus delbrueckii subsp. bulgaricus (strain ATCC BAA-365 / Lb-18): murC (Q049E9)
- Lactobacillus gasseri (strain ATCC 33323 / DSM 20243 / BCRC 14619 / CIP 102991 / JCM 1131 / KCTC 3163 / NCIMB 11718 / NCTC 13722 / AM63): murC (Q041T4)
- Lactobacillus helveticus (strain DPC 4571): murC (A8YWG1)
- Lactobacillus johnsonii (strain CNCM I-12250 / La1 / NCC 533): murC (P61680)
- Lactococcus lactis subsp. cremoris (strain MG1363): murC (A2RNJ0)
- Lactococcus lactis subsp. cremoris (strain SK11): murC (Q02W92)
- Lactococcus lactis subsp. lactis (strain IL1403) (Streptococcus lactis): murC (Q9CE10)
- Laribacter hongkongensis (strain HLHK9): murC (C1D5L5)
- Latilactobacillus sakei subsp. sakei (strain 23K) (Lactobacillus sakei subsp. sakei): murC (Q38XY8)
- Lawsonia intracellularis (strain PHE/MN1-00): murC (Q1MPB8)
- Legionella pneumophila (strain Corby): murC (A5IAW2)
- Legionella pneumophila (strain Lens): murC (Q5WTI7)
- Legionella pneumophila (strain Paris): murC (Q5X1S6)
- Legionella pneumophila subsp. pneumophila (strain Philadelphia 1 / ATCC 33152 / DSM 7513): murC (Q5ZSA5)
- Leifsonia xyli subsp. xyli (strain CTCB07): murC (Q6AE65)
- Leptothrix cholodnii (strain ATCC 51168 / LMG 8142 / SP-6) (Leptothrix discophora (strain SP-6)): murC (B1XYR4)
- Leuconostoc citreum (strain KM20): murC (B1MZK4)
